Organism: Homo sapiens

Regulation collected from pathway and interaction resources:
Binding partners, no direction known: UBQLN4 [HPRD, SPIKE; PMID 16713569, 17145710]

Intercellular roles and location: intracellular, transmembrane, transmembrane predicted

Target: CEND1
Identifier: Q8N111
Protein name: Cell cycle exit and neuronal differentiation protein 1